FXR2: innate immunity interactions
Curated in InnateDB. Organism: Homo sapiens.

BMI1 interacts with FXR2 (physical association). coimmunoprecipitation, epithelial cell, prostate gland, PMID 24457600; affinity chromatography technology, PMID 24457600
Complex of 10 interactors (physical association). anti tag coimmunoprecipitation, epithelial cell, embryonic kidney cell line, PMID 21903422
Complex of 22 interactors (physical association). anti tag coimmunoprecipitation, epithelial cell, embryonic kidney cell line, PMID 21903422
LCMT1 interacts with FXR2 (physical association). pull down, T cell, embryonic kidney cell line, PMID 16189514; affinity chromatography technology, PMID 16189514
SUZ12 interacts with FXR2 (physical association). anti bait coimmunoprecipitation, epithelial cell, prostate gland, PMID 24457600; affinity chromatography technology, PMID 24457600